Effect of dasatinib on the BCR-ABL signaling pathway
Global Effects of Kinase Inhibitors on Signaling Networks Revealed by Quantitative Phosphoproteomics. Cuiping Pan, et al. Mol Cell Proteomics. 2009 Dec;8(12):2796-2808. PMC2816010, F6

Effect of dasatinib on the BCR-ABL signaling pathway. Phosphorylation sites that were suppressed by both 5 and 50 nm dasatinib are displayed on the left. Signaling pathways are based on Weisberg et al. (). FAK, focal adhesion kinase; DOK, docking protein 1; RSK, 90-kDa ribosomal protein S6 kinase; CRKL, Crk-like protein; CAS, Crk-associated substrate; SPAG, sperm-associated antigen; SOS, Son of sevenless; VAV, Vav proto-oncogene; SHIP, SH2 domain-containing inositol phosphatase; CRK, Crk proto-oncogene; CBL, Cbl protein, Cas-Br-M (murine) ecotropic retroviral transforming sequence; SHC, SHC-transforming protein.

Possible Homo sapiens genes, matched automatically to the figure's text: BCR, GAB2, BCL2, PTS, EIF4B, MYC, ATF2, CBL, CRK, MEF2C, SRC, BCLAF1
